References for The Sarcolamban (Sarcolamban) Family (TC 8.A.199)
============================================================

Bak, J.J., R. Aguayo-Ortiz, N. Rathod, J.O. Primeau, M.B. Khan, S.L. Robia, M.J. Lemieux, L.M. Espinoza-Fonseca, and H.S. Young. (2022). Primitive Phospholamban- and Sarcolipin-like Peptides Inhibit the Sarcoplasmic Reticulum Calcium Pump SERCA. Biochemistry 61: 1419-1430.
Magny, E.G., J.I. Pueyo, F.M. Pearl, M.A. Cespedes, J.E. Niven, S.A. Bishop, and J.P. Couso. (2013). Conserved regulation of cardiac calcium uptake by peptides encoded in small open reading frames. Science 341: 1116-1120.
Schiemann, R., A. Buhr, E. Cordes, S. Walter, J.J. Heinisch, P. Ferrero, H. Milting, A. Paululat, and H. Meyer. (2022). Neprilysins regulate muscle contraction and heart function via cleavage of SERCA-inhibitory micropeptides. Nat Commun 13: 4420.